capsiate
Rattus norvegicus, Comparative Toxicogenomics Database, MeSH C470213

Capsiate results in decreased expression of mRNA:
- Ucp3 (PMID 17264228)
